Text mining of the figure suggests these Homo sapiens genes: ACE2, TMPRSS2, ACE, ADAM17

Caption: Pathogenesis of Covid-19 in heart and β-cells through ACE-2 receptor in diabetic patients. ACE receptor converts Ang-I to Ang-II, which has detrimental effects through the RAS pathway, thereby increasing systemic oxidative stress and apoptosis leading to decrease in proliferation and insulin secretion by β-cells along with an increase in the risk of cardiovascular complications. Whereas, ACE-2 receptor has protective effect on β-cells by converting the Ang-II to Ang-(1–7) which through Mas receptor stimulates vasodilatory, anti-inflammatory and anti-fibrotic signaling and decreases oxidative stress, provides antiviral defences, increases β-cell proliferation and insulin secretion. However, Covid-19 infection reduces ACE-2 receptors on the cell surface by directly binding ACE-2 and its endocytosis, which releases suppression of RAS and in turn further reduces ACE-2 expression. Further, the cytokine storm caused due to the hyper-inflammation of the Covid-19 infection release the pro-inflammatory cytokines that activate ADAM-17 and cleave the ACE-2 receptors from the membrane surface. The cytokine storm along with the immune cell imbalance not only adversely affects the cardiac tissue and β-cells but it will cause organ dysfunction at systemic level
Paper: An insight into the mechanisms of COVID-19, SARS-CoV2 infection severity concerning β-cell survival and cardiovascular conditions in diabetic patients. Abhay Srivastava, et al. Mol Cell Biochem. 2022;477(6):1681-1695. PMC8889522, F2
Pathway figure: An insight into the mechanisms of COVID-19, SARS-CoV2 infection severity concerning Beta-cell survival and cardiovascular conditions in diabetic patients
